Peptidoglycan Biosynthesis (SMP0002074, PW002062)

Organism: Escherichia coli
Category: Metabolite Pathway / Metabolic

Reactions and transport
1. Transport: L-Alanine [Periplasmic Space] + Hydrogen Ion [Periplasmic Space] => Hydrogen Ion [Cytosol] + L-Alanine [Cytosol]; transporter: D-serine/D-alanine/glycine transporter (cycA)
2. Transport: ditrans,octacis-undecaprenyldiphospho-N-acetyl-(N-acetylglucosaminyl)muramoyl-L-alanyl-γ-D-glutamyl-meso-2,6-diaminopimeloyl-D-alanyl-D-alanine [Cytosol] => ditrans,octacis-undecaprenyldiphospho-N-acetyl-(N-acetylglucosaminyl)muramoyl-L-alanyl-γ-D-glutamyl-meso-2,6-diaminopimeloyl-D-alanyl-D-alanine [Periplasmic Space]; transporter: essential cell division protein FtsW; lipid II flippase (ftsW)
3. Transport: ditrans,octacis-undecaprenyldiphospho-N-acetyl-(N-acetylglucosaminyl)muramoyl-L-alanyl-γ-D-glutamyl-meso-2,6-diaminopimeloyl-D-alanyl-D-alanine [Cytosol] => ditrans,octacis-undecaprenyldiphospho-N-acetyl-(N-acetylglucosaminyl)muramoyl-L-alanyl-γ-D-glutamyl-meso-2,6-diaminopimeloyl-D-alanyl-D-alanine [Periplasmic Space]; transporter: lipid II flippase (murJ)
4. β-D-Glucose 6-phosphate <=> β-D-fructofuranose 6-phosphate; enzyme: phosphoglucose isomerase (pgi)
5. β-D-fructofuranose 6-phosphate + L-Glutamine <=> Glucosamine 6-phosphate + L-Glutamic acid; enzyme: D-fructose-6-phosphate aminotransferase (glmS); EC 2.6.1.16
6. Transport: Sodium [Periplasmic Space] + L-Glutamic acid [Periplasmic Space] => Sodium [Cytosol] + L-Glutamic acid [Cytosol]; transporter: Sodium/glutamate symport carrier protein (gltS)
7. Transport: Hydrogen Ion [Periplasmic Space] + L-Glutamic acid [Periplasmic Space] => Hydrogen Ion [Cytosol] + L-Glutamic acid [Cytosol]; transporter: Proton glutamate symport protein (gltP)
8. L-Glutamic acid <=> D-Glutamic acid; enzyme: Glutamate racemase (murI); EC 5.1.1.3
9. Glucosamine 6-phosphate <=> Glucosamine-1P; enzyme: Phosphoglucosamine mutase (glmM); EC 5.4.2.10
10. Acetyl-CoA + Glucosamine-1P => N-Acetyl-glucosamine 1-phosphate + Coenzyme A + Hydrogen Ion; enzyme: fused N-acetylglucosamine-1-phosphate uridyltransferase and glucosamine-1-phosphate acetyltransferase (glmU); EC 2.7.7.23
11. N-Acetyl-glucosamine 1-phosphate + Hydrogen Ion + Uridine triphosphate => Uridine diphosphate-N-acetylglucosamine + Pyrophosphate; enzyme: fused N-acetylglucosamine-1-phosphate uridyltransferase and glucosamine-1-phosphate acetyltransferase (glmU)
12. Uridine diphosphate-N-acetylglucosamine + Phosphoenolpyruvic acid => UDP-N-acetyl-α-D-glucosamine-enolpyruvate + Phosphate; enzyme: UDP-N-acetylglucosamine 1-carboxyvinyltransferase (murA); EC 2.5.1.7
13. UDP-N-acetyl-α-D-glucosamine-enolpyruvate + Hydrogen ion + NADPH => UDP-N-acetyl-α-D-muramate + NADP; enzyme: UDP-N-acetylenolpyruvoylglucosamine reductase (murB); EC 1.3.1.98
14. UDP-N-acetyl-α-D-muramate + L-Alanine + Adenosine triphosphate => Adenosine diphosphate + UDP-N-Acetylmuramyl-L-Ala + Hydrogen Ion + Phosphate; enzyme: UDP-N-acetylmuramate-alanine ligase (murC)
15. D-Glutamic acid + UDP-N-Acetylmuramyl-L-Ala + Adenosine triphosphate => Adenosine diphosphate + UDP-N-acetylmuramoyl-L-alanyl-D-glutamate + Phosphate; enzyme: UDP-N-acetylmuramoylalanine--D-glutamate ligase (murD)
16. meso-diaminopimelate + UDP-N-acetylmuramoyl-L-alanyl-D-glutamate + Adenosine triphosphate => Adenosine diphosphate + UDP-N-Acetylmuramoyl-L-alanyl-D-γ-glutamyl-meso-2,6-diaminopimelate + Hydrogen Ion + Phosphate; enzyme: UDP-N-acetylmuramoyl-L-alanyl-D-glutamate--2,6-diaminopimelate ligase (murE); EC 6.3.2.13
17. β-D-fructofuranose [Periplasmic Space] + HPr - phosphorylated [Cytosol] => β-D-fructofuranose 6-phosphate [Cytosol] + HPr [Cytosol]; enzyme: mannose PTS permease (manY, manZ, manX) in Inner Membrane
18. UDP-N-Acetylmuramoyl-L-alanyl-D-γ-glutamyl-meso-2,6-diaminopimelate + D-Alanyl-D-alanine + Adenosine triphosphate => Adenosine diphosphate + N-Acetylmuramoyl-L-alanyl-D-glutamyl-L-lysyl-D-alanyl-D-alanine-diphosphoundecaprenyl-N-acetylglucosamine + Hydrogen Ion + Phosphate; enzyme: UDP-N-acetylmuramoyl-tripeptide--D-alanyl-D-alanine ligase (murF)
19. N-Acetylmuramoyl-L-alanyl-D-glutamyl-L-lysyl-D-alanyl-D-alanine-diphosphoundecaprenyl-N-acetylglucosamine + di-trans,octa-cis-undecaprenyl phosphate => Uridine 5'-monophosphate + N-Acetylmuramoyl-L-alanyl-D-glutamyl-meso-2,6-diaminopimelyl-D-alanyl-D-alanine-diphosphoundecaprenol; enzyme: Phospho-N-acetylmuramoyl-pentapeptide-transferase (mraY)
20. Uridine diphosphate-N-acetylglucosamine + N-Acetylmuramoyl-L-alanyl-D-glutamyl-meso-2,6-diaminopimelyl-D-alanyl-D-alanine-diphosphoundecaprenol => Undecaprenyl-diphospho-N-acetylmuramoyl-(N-acetylglucosamine)-L-alanyl-D-glutaminyl-meso-2,6-diaminopimeloyl-D-alanyl-D-alanine + Hydrogen Ion + Uridine 5'-diphosphate; enzyme: UDP-N-acetylglucosamine--N-acetylmuramyl-(pentapeptide) pyrophosphoryl-undecaprenol N-acetylglucosamine transferase (murG)
21. 2 Undecaprenyl-diphospho-N-acetylmuramoyl-(N-acetylglucosamine)-L-alanyl-D-glutaminyl-meso-2,6-diaminopimeloyl-D-alanyl-D-alanine => Undecaprenyl diphosphate + Hydrogen Ion + a peptidoglycan dimer (meso-diaminopimelate containing); enzyme: Penicillin-binding protein 1C (pbpC), biosynthetic peptidoglycan transglycosylase (mtgA), penicillin-binding protein 1B (mrcB), penicillin-binding protein 1A (mrcA)
22. a peptidoglycan dimer (meso-diaminopimelate containing) => a peptidoglycan with D,D cross-links (meso-diaminopimelate containing) + D-Alanine; enzyme: Penicillin-binding protein 2 (mrdA), penicillin-binding protein 1B (mrcB), penicillin-binding protein 1A (mrcA), Peptidoglycan synthase ftsI (ftsI)
23. Transport: D-Alanine [Periplasmic Space] + Hydrogen Ion [Periplasmic Space] => D-Alanine [Cytosol] + Hydrogen Ion [Cytosol]; transporter: D-serine/D-alanine/glycine transporter (cycA)
24. 2 D-Alanine + Adenosine triphosphate => Adenosine diphosphate + D-Alanyl-D-alanine + Phosphate; enzyme: D-alanine ligase (ddlA, ddlB); EC 6.3.2.4

Linked pathways
Glycolysis and Pyruvate Dehydrogenase (SMP0000807) via β-D-fructofuranose 6-phosphate

Proteins
Peptidoglycan synthase ftsI (ftsI, P0AD68); UDP-N-acetylmuramoylalanine--D-glutamate ligase (murD, P14900); PTS system mannose-specific EIIAB component (manX, P69797); Bifunctional protein glmU (glmU, P0ACC7); Proton glutamate symport protein (gltP, P21345); UDP-N-acetylglucosamine--N-acetylmuramyl-(pentapeptide) pyrophosphoryl-undecaprenol N-acetylglucosamine transferase (murG, P17443); Glucosamine--fructose-6-phosphate aminotransferase [isomerizing] (glmS, P17169); biosynthetic peptidoglycan transglycosylase (mtgA, P46022); UDP-N-acetylmuramate--L-alanine ligase (murC, P17952); Glucose-6-phosphate isomerase (pgi, P0A6T1); Phospho-N-acetylmuramoyl-pentapeptide-transferase (mraY, P0A6W3); Phosphocarrier protein HPr (ptsH, P0AA04); UDP-N-acetylglucosamine 1-carboxyvinyltransferase (murA, P0A749); Penicillin-binding protein 1C (pbpC, P76577); Mannose permease IID component (manZ, P69805); Mannose permease IIC component (manY, P69801); Penicillin-binding protein 2 (mrdA, P0AD65); Sodium/glutamate symport carrier protein (gltS, P0AER8); D-alanine--D-alanine ligase B (ddlB, P07862); UDP-N-acetylenolpyruvoylglucosamine reductase (murB, P08373); Penicillin-binding protein 1B (mrcB, P02919); Penicillin-binding protein 1A (mrcA, P02918); D-alanine--D-alanine ligase A (ddlA, P0A6J8); Phosphoglucosamine mutase (glmM, P31120); D-serine/D-alanine/glycine transporter (cycA, P0AAE1); essential cell division protein FtsW; lipid II flippase (ftsW, P0ABG4); lipid II flippase (murJ, P0AF16); UDP-N-acetylmuramoyl-L-alanyl-D-glutamate--2,6-diaminopimelate ligase (murE, P22188); Glutamate racemase (murI, P22634); UDP-N-acetylmuramoyl-tripeptide--D-alanyl-D-alanine ligase (murF, P11880)

Metabolites
Acetyl-CoA; Adenosine diphosphate; Adenosine triphosphate; Coenzyme A; D-Alanine; D-Alanyl-D-alanine; D-Glutamic acid; Glucosamine 6-phosphate; Glucosamine-1P; Hydrogen Ion; Hydrogen ion; L-Alanine; L-Glutamic acid; L-Glutamine; N-Acetyl-glucosamine 1-phosphate; N-Acetylmuramoyl-L-alanyl-D-glutamyl-L-lysyl-D-alanyl-D-alanine-diphosphoundecaprenyl-N-acetylglucosamine; N-Acetylmuramoyl-L-alanyl-D-glutamyl-meso-2,6-diaminopimelyl-D-alanyl-D-alanine-diphosphoundecaprenol; NADP; NADPH; Phosphate; Phosphoenolpyruvic acid; Pyrophosphate; Sodium; UDP-N-Acetylmuramoyl-L-alanyl-D-γ-glutamyl-meso-2,6-diaminopimelate; UDP-N-Acetylmuramyl-L-Ala; UDP-N-acetyl-α-D-glucosamine-enolpyruvate; UDP-N-acetyl-α-D-muramate; UDP-N-acetylmuramoyl-L-alanyl-D-glutamate; Undecaprenyl diphosphate; Undecaprenyl-diphospho-N-acetylmuramoyl-(N-acetylglucosamine)-L-alanyl-D-glutaminyl-meso-2,6-diaminopimeloyl-D-alanyl-D-alanine; Uridine 5'-diphosphate; Uridine 5'-monophosphate; Uridine diphosphate-N-acetylglucosamine; Uridine triphosphate; a peptidoglycan dimer (meso-diaminopimelate containing); a peptidoglycan with D,D cross-links (meso-diaminopimelate containing); di-trans,octa-cis-undecaprenyl phosphate; ditrans,octacis-undecaprenyldiphospho-N-acetyl-(N-acetylglucosaminyl)muramoyl-L-alanyl-γ-D-glutamyl-meso-2,6-diaminopimeloyl-D-alanyl-D-alanine; meso-diaminopimelate; β-D-Glucose 6-phosphate; β-D-fructofuranose; β-D-fructofuranose 6-phosphate

Summary
Peptidoglycan is a net-like polymer which surrounds the cytoplasmic membrane of most bacteria and functions to maintain cell shape and prevent rupture due to the internal turgor.In E. coli K-12, the peptidoglycan consists of glycan strands of alternating subunits of N-acetylglucosamine (GlcNAc) and N-acetylmuramic acid (MurNAc) which are cross-linked by short peptides. The pathway for constructing this net involves two cell compartments: cytoplasm and periplasmic space. The pathway starts with a beta-D-fructofuranose going through a mannose PTS permease, phosphorylating the compund and producing a beta-D-fructofuranose 6 phosphate. This compound can be obtained from the glycolysis and pyruvate dehydrogenase or from an isomerization reaction of Beta-D-glucose 6-phosphate through a glucose-6-phosphate isomerase.The compound Beta-D-fructofuranose 6 phosphate and L-Glutamine react with a glucosamine fructose-6-phosphate aminotransferase, thus producing a glucosamine 6-phosphate and a l-glutamic acid. The glucosamine 6-phosphate interacts with phosphoglucosamine mutase in a reversible reaction producing glucosamine-1P. Glucosamine-1p and acetyl coa undergo acetylation throuhg a bifunctional protein glmU releasing Coa and a hydrogen ion and producing a N-acetyl-glucosamine 1-phosphate. Glmu, being a bifunctional protein, follows catalyze the interaction of N-acetyl-glucosamine 1-phosphate, hydrogen ion and UTP into UDP-N-acetylglucosamine and pyrophosphate. UDP-N-acetylglucosamine then interacts with phosphoenolpyruvic acid and a UDP-N acetylglucosamine 1- carboxyvinyltransferase realeasing a phosphate and the compound UDP-N-acetyl-alpha-D-glucosamine-enolpyruvate. This compound undergoes a NADPH dependent reduction producing a UDP-N-acetyl-alpha-D-muramate through a UDP-N-acetylenolpyruvoylglucosamine reductase. UDP-N-acetyl-alpha-D-muramate and L-alanine react in an ATP-mediated ligation through a UDP-N-acetylmuramate-alanine ligase releasing an ADP, hydrogen ion, a phosphate and a UDP-N-acetylmuramoyl-L-alanine. This compound interacts with D-glutamic acid and ATP through UDP-N-acetylmuramoylalanine-D-glutamate ligase releasing ADP, A phosphate and UDP-N-acetylmuramoyl-L-alanyl-D-glutamate. The latter compound then interacts with meso-diaminopimelate in an ATP mediated ligation through a UDP-N-acetylmuramoylalanine-D-glutamate-2,6-diaminopimelate ligase resulting in ADP, phosphate, hydrogen ion and UDP-N-Acetylmuramoyl-L-alanyl-D-gamma-glutamyl-meso-2,6-diaminopimelate. This compound in turn with D-alanyl-D-alanine react in an ATP-mediated ligation through UDP-N-Acetylmuramoyl-tripeptide-D-alanyl-D-alanine ligase to produce UDP-N-acetyl-alpha-D-muramoyl-L-alanyl-gama-D-glutamyl-meso-2,6-diaminopimeloyl-Dalanyl-D-alanine and hydrogen ion, ADP, phosphate. UDP-N-acetyl-alpha-D-muramoyl-L-alanyl-gama-D-glutamyl-meso-2,6-diaminopimeloyl-Dalanyl-D-alanine interacts with di-trans,octa-cis-undecaprenyl phosphate through a phospho-N-acetylmuramoyl-pentapeptide-transferase, resulting in UMP and N-Acetylmuramoyl-L-alanyl-D-glutamyl-meso-2,6-diaminopimelyl-D-alanyl-D-alanine-diphosphoundecaprenol which in turn reacts with a UDP-N-acetylglucosamine through a N-acetylglucosaminyl transferase to produce a hydrogen, UDP and Undecaprenyl-diphospho-N-acetylmuramoyl-(N-acetylglucosamine)-L-alanyl-D-glutaminyl-meso-2,6-diaminopimeloyl-D-alanyl-D-alanine. This compound ends the cytoplasmic part of the pathway. Undecaprenyl-diphospho-N-acetylmuramoyl-(N-acetylglucosamine)-L-alanyl-D-glutaminyl-meso-2,6-diaminopimeloyl-D-alanyl-D-alanine is transported through a lipi II flippase. Once in the periplasmic space, the compound reacts with a penicillin binding protein 1A prodducing a peptidoglycan dimer, a hydrogen ion, and UDP. The peptidoglycan dimer then reacts with a penicillin binding protein 1B producing a peptidoglycan with D,D, cross-links and a D-alanine.

References
PMID 8449890, PMID 14511906, PMID 2549364, PMID 1593646, PMID 6395859, PMID 18334534, PMID 7686882, PMID 8244950, PMID 9278503, PMID 16738553, PMID 8407787